L-Methionine (cpd00060) in ModelSEED biochemistry (part 2 of 2)

formula C5H11NO2S, charge 0, mass 149.0; SMILES CSCC[C@H]([NH3+])C(=O)[O-]; InChIKey FFEARJCKVFRZRR-BYPYZUCNSA-N

Synonyms: (2S)-2-ammonio-4-(methylsulfanyl)butanoate; (2S)-2-azaniumyl-4-(methylsulfanyl)butanoate; L-2-Amino-4methylthiobutyric acid; L-met; Methionine; met; methionine

KEGG C00073; MetaCyc MET; ChEBI 57844; BiGG met__L

- 2 S-Adenosyl-L-methionine + Menaquinone 8 + Reduced-flavodoxins <=> S-Adenosyl-homocysteine + L-Methionine + 5'-Deoxyadenosine + Oxidized-flavodoxins + 8-methylmenaquinone-8 (rxn46481)
- H2O + 2 S-Adenosyl-L-methionine + (31R)-8-ethyl-12-methylbacteriochlorophyllide c <=> 2 L-Methionine + 2 H+ + 2 5'-Deoxyadenosine + (31R)-8-ethyl-12-methylbacteriochlorophyllide e (rxn46569)
- S-Adenosyl-L-methionine + Reduced-flavodoxins + Ribonuc-tri-P-reductases-inactive <=> L-Methionine + H+ + 5'-Deoxyadenosine + Flavodoxins-Semiquinones + Ribonuc-tri-P-reductases-active (rxn46613)
- H2O + 2 S-Adenosyl-L-methionine + 12-ethyl-8-propylbacteriochlorophyllide c <=> 2 L-Methionine + 2 H+ + 2 5'-Deoxyadenosine + 12-ethyl-8-propylbacteriochlorophyllide e (rxn46740)
- 2 S-Adenosyl-L-methionine + 23S-rRNA-adenine-2503 + 2 Reduced-2Fe-2S-Ferredoxins <=> S-Adenosyl-homocysteine + L-Methionine + 5'-Deoxyadenosine + 23S-rRNA-2-methyladenine2503 + 2 Oxidized-2Fe-2S-Ferredoxins (rxn46764, EC 2.1.1.192)
- 2 H2O + 2 S-Adenosyl-L-methionine + 12,18-didecarboxysiroheme <=> 2 L-Methionine + 2 H+ + 2 Propionate + 2 5'-Deoxyadenosine + pre-heme d1 (rxn46806)
- H2O + 3 S-Adenosyl-L-methionine + Mg-Protoporphyrin IX 13-monomethyl ester <=> 3 L-Methionine + 3 H+ + 3 5'-Deoxyadenosine + Divinylprotochlorophyllide (rxn46812, EC 1.21.98.3)
- H2O + S-Adenosyl-L-methionine + Mg-Protoporphyrin IX 13-monomethyl ester <=> L-Methionine + H+ + 5'-Deoxyadenosine + 13(1)-Hydroxy-Mg-protoporphyrin IX 13-monomethyl ester (rxn46959)
- H2O + L-methionyl-L-threonyl-Protein <=> L-Methionine + Protein-N-terminal-L-threonine (rxn47052)
- H2O + 2 S-Adenosyl-L-methionine + (31R)-8,12-diethylbacteriochlorophyllide c <=> 2 L-Methionine + 2 H+ + 2 5'-Deoxyadenosine + (31R)-8,12-diethylbacteriochlorophyllide e (rxn47125)
- 2 L-Methionine [outside] + 2 H+ [outside] <=> 2 L-Methionine [inside] + 2 H+ [inside] (rxn47471)
- S-Adenosyl-L-methionine + Donor-H2 + 1-(2-N-acetamidomethylphosphonato) 5-phospho-alpha-D-ribose <=> L-Methionine + H+ + 5'-Deoxyadenosine + Acceptor + 5-phospho-alpha-D-ribosyl 1,2-cyclic phosphate + N-methylacetamide (rxn47555)
- 2 S-Adenosyl-L-methionine + Donor-H2 + N-acetyldemethylphosphinothricyl-L-alanyl-L-leucine <=> S-Adenosyl-homocysteine + L-Methionine + 2 H+ + 5'-Deoxyadenosine + Acceptor + N-acetylphosphinothricyl-L-alanyl-L-leucine (rxn47707)
- S-Adenosyl-L-methionine + Donor-H2 + N-6-isopentyl adenosine-37 tRNA + Sulfurated-Sulfur-Acceptors <=> L-Methionine + H+ + 5'-Deoxyadenosine + Acceptor + Unsulfurated-Sulfur-Acceptors + 2-sulfanyl-N6-dimethylallyladenosine37 in tRNA (rxn47743)
- 2 S-Adenosyl-L-methionine + Menaquinone6 + Reduced-flavodoxins <=> S-Adenosyl-homocysteine + L-Methionine + 5'-Deoxyadenosine + Oxidized-flavodoxins + 8-methylmenaquinone-6 (rxn47748)
- H2O + L-methionyl-glycyl-Protein <=> L-Methionine + N-terminal-glycine (rxn48096)
- S-Adenosyl-L-methionine + Methylcobalamin + 32,33,34,35-bacteriohopanetetrol <=> L-Methionine + 5'-Deoxyadenosine + cob(III)alamin + 2-methylbacteriohopane-32,33,34,35-tetrol (rxn48104)
- 2 S-Adenosyl-L-methionine + Menaquinones + Reduced-flavodoxins <=> S-Adenosyl-homocysteine + L-Methionine + 5'-Deoxyadenosine + Oxidized-flavodoxins + 8-Methylmenaquinones (rxn48281)
- H2O + S-Adenosyl-L-methionine + (31R)-8-ethyl-71-12-methylbacteriochlorophyllide c <=> L-Methionine + H+ + 5'-Deoxyadenosine + (31R)-8-ethyl-71,71-dihydroxy-12-methylbacteriochlorophyllide c (rxn48325)
- H2O + 2 S-Adenosyl-L-methionine + Bacteriochlorophyllide-d <=> 2 L-Methionine + 2 H+ + 2 5'-Deoxyadenosine + Bacteriochlorophyllide-f (rxn48350)
- 2 S-Adenosyl-L-methionine + Reduced flavodoxin + a menaquinone <=> S-Adenosyl-homocysteine + L-Methionine + 3 H+ + 5'-Deoxyadenosine + Oxidized flavodoxin + an 8-methylmenaquinone (rxn48826)
- 2 S-Adenosyl-L-methionine + Heme + 2 Reduced flavodoxin <=> S-Adenosyl-homocysteine + L-Methionine + 5'-Deoxyadenosine + Fe+2 + 2 Oxidized flavodoxin + anaerobilin (rxn48987)
- 2 S-Adenosyl-L-methionine + 4 H+ + 2 oxidized [2Fe-2S]-[ferredoxin] + [[Fe-S] cluster scaffold protein carrying a second [4Fe-4S](2+) cluster] + N(6)-octanoyl-L-lysyl-[protein] <=> 2 L-Methionine + 2 H2S + 2 5'-Deoxyadenosine + 4 Fe+3 + 2 reduced [2Fe-2S]-[ferredoxin] + (R)-N(6)-dihydrolipoyl-L-lysyl-[protein] + [[Fe-S] cluster scaffold protein] (rxn49078)
- S-Adenosyl-L-methionine + L-seryl-[sulfatase] <=> L-Methionine + H+ + 5'-Deoxyadenosine + 3-oxo-L-alanyl-[sulfatase] (rxn49155)
- S-Adenosyl-L-methionine + Reduced flavodoxin + glycyl-[formate C-acetyltransferase] <=> L-Methionine + H+ + 5'-Deoxyadenosine + glycin-2-yl radical-[formate C-acetyltransferase] + semiquinone [flavodoxin] (rxn49265)
- 2 S-Adenosyl-L-methionine + Dethiobiotin + 2 reduced [2Fe-2S]-[ferredoxin] + [sulfur carrier]-SH <=> 2 L-Methionine + BIOT + 2 5'-Deoxyadenosine + 2 oxidized [2Fe-2S]-[ferredoxin] + [sulfur carrier]-H (rxn49451)
- S-Adenosyl-L-methionine + 7-aminomethyl-7-carbaguanosine(34) in tRNA <=> L-Methionine + H+ + Adenine + epoxyqueuosine(34) in tRNA (rxn50055)
- S-Adenosyl-L-methionine + H+ + PRPn + Donor-H2 <=> L-Methionine + Methane + 5'-Deoxyadenosine + 5-phospho-alpha-D-ribosyl 1,2-cyclic phosphate + Sulfur-Acceptors (rxn50300)
- S-Adenosyl-L-methionine + Donor-H2 + N(6)-dimethylallyladenosine(37) in tRNA + [sulfur carrier]-SH <=> L-Methionine + H+ + 5'-Deoxyadenosine + Sulfur-Acceptors + 2-sulfanyl-N6-dimethylallyladenosine37 in tRNA + [sulfur carrier]-H (rxn50494)
- S-Adenosyl-L-methionine + Pyruvate + N(1)-methylguanosine(37) in tRNA(Phe) <=> H2O + CO2 + L-Methionine + 5'-Deoxyadenosine + 4-demethylwyosine(37) in tRNA(Phe) (rxn50496)
- S-Adenosyl-L-methionine + Donor-H2 + L-aspartate(89)-[ribosomal protein uS12]-methanesulfate <=> L-Methionine + H+ + 5'-Deoxyadenosine + Sulfur-Acceptors + 3-methylsulfanyl-L-aspartate(89)-[ribosomal protein uS12]-hydrogen (rxn50497)
- 2 S-Adenosyl-L-methionine + Donor-H2 + N(6)-dimethylallyladenosine(37) in tRNA + [sulfur carrier]-SH <=> S-Adenosyl-homocysteine + L-Methionine + 2 H+ + 5'-Deoxyadenosine + ms2i6A + Sulfur-Acceptors + [sulfur carrier]-H (rxn50599)
- S-Adenosyl-L-methionine + Donor-H2 + N(6)-L-threonylcarbamoyladenosine(37) in tRNA + [sulfur carrier]-SH <=> L-Methionine + H+ + 5'-Deoxyadenosine + Sulfur-Acceptors + 2-sulfanyl-N(6)-L-threonylcarbamoyladenosine(37) in tRNA + [sulfur carrier]-H (rxn50600)
- 2 S-Adenosyl-L-methionine + Donor-H2 + N(6)-L-threonylcarbamoyladenosine(37) in tRNA + [sulfur carrier]-SH <=> S-Adenosyl-homocysteine + L-Methionine + 2 H+ + 5'-Deoxyadenosine + Sulfur-Acceptors + 2-methylsulfanyl-N(6)-L-threonylcarbamoyladenosine(37) in tRNA + [sulfur carrier]-H (rxn50601)
- 2 S-Adenosyl-L-methionine + Donor-H2 + L-aspartate(89)-[ribosomal protein uS12]-hydrogen + [sulfur carrier]-SH <=> S-Adenosyl-homocysteine + L-Methionine + 2 H+ + 5'-Deoxyadenosine + Sulfur-Acceptors + 3-methylsulfanyl-L-aspartate(89)-[ribosomal protein uS12]-hydrogen + [sulfur carrier]-H (rxn50604)
- 2 S-Adenosyl-L-methionine + 2 H+ + 2 Donor-H2 + 12,18-didecarboxysiroheme <=> 2 Acetate + 2 L-Methionine + 2 5'-Deoxyadenosine + 2 Sulfur-Acceptors + Fe-coproporphyrin III (rxn50652)
- S-Adenosyl-L-methionine + H+ + dTDP-4-amino-4,6-dideoxy-D-glucose + Donor-H2 <=> NH3 + L-Methionine + 5'-Deoxyadenosine + dTDP-3-oxo-4,6-dideoxy-alpha-D-glucose + Sulfur-Acceptors (rxn51032)
- 2 S-Adenosyl-L-methionine + 2 reduced [2Fe-2S]-[ferredoxin] + adenosine(2503) in 23S rRNA <=> S-Adenosyl-homocysteine + L-Methionine + 5'-Deoxyadenosine + 2 oxidized [2Fe-2S]-[ferredoxin] + 8-methyladenosine(2503) in 23S rRNA (rxn51574)
- 2 S-Adenosyl-L-methionine + 2 reduced [2Fe-2S]-[ferredoxin] + adenosine(2503) in 23S rRNA <=> S-Adenosyl-homocysteine + L-Methionine + 5'-Deoxyadenosine + 2 oxidized [2Fe-2S]-[ferredoxin] + 2-methyladenosine(2503) in 23S rRNA (rxn51623)
- 2 S-Adenosyl-L-methionine + 2 reduced [2Fe-2S]-[ferredoxin] + adenosine(37) in tRNA <=> S-Adenosyl-homocysteine + L-Methionine + 5'-Deoxyadenosine + 2 oxidized [2Fe-2S]-[ferredoxin] + 2-methyladenosine(37) in tRNA (rxn51708)
- S-Adenosyl-L-methionine + H+ + Neomycin C + Donor-H2 <=> L-Methionine + Neomycin B + 5'-Deoxyadenosine + Sulfur-Acceptors (rxn52493)
- H2O + 3 S-Adenosyl-L-methionine + Mg-protoporphyrin IX 13-monomethyl ester <=> 3 L-Methionine + 3 H+ + 3 5'-Deoxyadenosine + 3,8-divinyl protochlorophyllide a (rxn52746)
- H2O + S-Adenosyl-L-methionine + Mg-protoporphyrin IX 13-monomethyl ester <=> L-Methionine + H+ + 5'-Deoxyadenosine + Mg-13(1)-hydroxyprotoporphyrin 13-monomethyl ester (rxn52747)
- S-Adenosyl-L-methionine + Mg-13(1)-hydroxyprotoporphyrin 13-monomethyl ester <=> L-Methionine + H+ + 5'-Deoxyadenosine + Mg-13(1)-oxoprotoporphyrin 13-monomethyl ester (rxn52748)
- S-Adenosyl-L-methionine + Mg-13(1)-oxoprotoporphyrin 13-monomethyl ester <=> L-Methionine + H+ + 5'-Deoxyadenosine + 3,8-divinyl protochlorophyllide a (rxn52749)
- 2 S-Adenosyl-L-methionine + N-Adpt + Donor-H2 <=> S-Adenosyl-homocysteine + L-Methionine + 5'-Deoxyadenosine + N-Acetylphinothricin + Sulfur-Acceptors (rxn52750)
- H2O + S-Adenosyl-L-methionine + a bacteriochlorophyllide c <=> L-Methionine + H+ + 5'-Deoxyadenosine + a 7(1)-hydroxybacteriochlorophyllide c (rxn52755)
- S-Adenosyl-L-methionine + GTP + H+ + Donor-H2 <=> L-Methionine + 5'-Deoxyadenosine + Sulfur-Acceptors + (8S)-3',8-cyclo-7,8-dihydroguanosine 5'-triphosphate (rxn52820)
- H2O + 2 S-Adenosyl-L-methionine + a bacteriochlorophyllide c <=> 2 L-Methionine + 2 H+ + 2 5'-Deoxyadenosine + a bacteriochlorophyllide e (rxn53289)
- H2O + S-Adenosyl-L-methionine + a 7(1)-hydroxybacteriochlorophyllide c <=> L-Methionine + H+ + 5'-Deoxyadenosine + a 7(1),7(1)-dihydroxybacteriochlorophyllide c (rxn53290)
- S-Adenosyl-L-methionine + AIR + Donor-H2 <=> Phosphate + NH3 + Formate + L-Methionine + 5'-Deoxyadenosine + Sulfur-Acceptors + 1H-benzimidazol-5-ol (rxn53514)
- H2O + 2 S-Adenosyl-L-methionine + a bacteriochlorophyllide d <=> 2 L-Methionine + 2 H+ + 2 5'-Deoxyadenosine + a bacteriochlorophyllide f (rxn53971)
- H2O + S-Adenosyl-L-methionine + a bacteriochlorophyllide d <=> L-Methionine + H+ + 5'-Deoxyadenosine + a 7(1)-hydroxybacteriochlorophyllide d (rxn53972)
- H2O + S-Adenosyl-L-methionine + a 7(1)-hydroxybacteriochlorophyllide d <=> L-Methionine + H+ + 5'-Deoxyadenosine + a 7(1),7(1)-dihydroxybacteriochlorophyllide d (rxn53973)
- S-Adenosyl-L-methionine + [PQQ precursor protein] <=> L-Methionine + H+ + 5'-Deoxyadenosine + E-Y cross-linked-[PQQ precursor protein] (rxn54169)
- 2 S-Adenosyl-L-methionine + Reduced flavodoxin + a 2-demethylmenaquinone <=> S-Adenosyl-homocysteine + L-Methionine + 3 H+ + 5'-Deoxyadenosine + Oxidized flavodoxin + a 2-demethyl-8-methylmenaquinone (rxn54343)
- 2 S-Adenosyl-L-methionine + Donor-H2 + 2-hydroxyethylphosphonate-CMP <=> S-Adenosyl-homocysteine + L-Methionine + 5'-Deoxyadenosine + Sulfur-Acceptors + 2-hydroxyprophylphosphonate-CMP (rxn54605)
- H2O + S-Adenosyl-L-methionine + Acetyl-CoA + uridine(34) in tRNA <=> CoA + L-Methionine + 2 H+ + 5'-Deoxyadenosine + carboxymethyluridine(34) in tRNA (rxn54973)
- H2O + S-Adenosyl-L-methionine + L-cysteinyl-[sulfatase] <=> L-Methionine + 2 H+ + H2S + 5'-Deoxyadenosine + 3-oxo-L-alanyl-[sulfatase] (rxn55088)
- S-Adenosyl-L-methionine + Reduced flavodoxin + glycyl-[protein] <=> L-Methionine + H+ + 5'-Deoxyadenosine + semiquinone [flavodoxin] + glycin-2-yl radical-[protein] (rxn55167)
- S-Adenosyl-L-methionine + 7-N-[(5S)-5-amino-5-carboxypentyl]formamidino-7-deazaguanosine(15) in tRNA <=> L-Methionine + 2 H+ + delta1-Piperideine-6-L-carboxylate + 5'-Deoxyadenosine + archaeosine(15) in tRNA (rxn55422)
- H2O + N-(9Z-octadecenoyl)-L-methionine <=> L-Methionine + Oleate (rxn55614)
- H2O + H+ + an N-(fatty acyl)-L-methionine <=> Carboxylic acid + L-Methionine (rxn55617)
- S-Adenosyl-L-methionine + [mycofactocin precursor peptide]-C-terminal glycyl-L-valyl-L-tyrosine <=> CO2 + L-Methionine + 5'-Deoxyadenosine + [mycofactocin precursor peptide]-C-terminal glycyl-N-{[2-(4-hydroxyphenyl)ethenyl]-3-methylbutanamide} (rxn55875)
- S-Adenosyl-L-methionine + Donor-H2 + [mycofactocin precursor peptide]-C-terminal glycyl-N-{[2-(4-hydroxyphenyl)ethenyl]-3-methylbutanamide} <=> L-Methionine + H+ + 5'-Deoxyadenosine + Sulfur-Acceptors + [mycofactocin precursor peptide]-C-terminal glycyl-N-{5-[(4-hydroxyphenyl)methyl]-4,4-dimethyl-2-oxopyrrolidin-3-yl}acetamide (rxn55877)
- S-Adenosyl-L-methionine + CTP + H+ + Donor-H2 <=> H2O + L-Methionine + 5'-Deoxyadenosine + Sulfur-Acceptors + 3'-deoxy-3',4'-didehydro-CTP (rxn55983)
- 2 S-Adenosyl-L-methionine + Donor-H2 + L-arginyl-[methyl-coenzyme M reductase] <=> S-Adenosyl-homocysteine + L-Methionine + 2 H+ + 5'-Deoxyadenosine + Sulfur-Acceptors + (5S)-C-methyl-L-arginyl-[methyl-coenzyme M reductase] (rxn56002)
- L-Methionine [inside] + Na+ [inside] <=> L-Methionine [outside] + Na+ [outside] (rxn56492)
- L-Kynurenine + 4-methylthio 2-oxobutyrate => H2O + L-Methionine + Kynurenate (rxn56659)
- L-Kynurenine + 4-methylthio 2-oxobutyrate <=> L-Methionine + 4-(2-Aminophenyl)-2,4-dioxobutanoate (rxn56660)
- L-Arginine [inside] + L-Methionine [outside] + Na+ [outside] <=> L-Arginine [outside] + L-Methionine [inside] + Na+ [inside] (rxn57003)
- 2 S-Adenosyl-L-methionine + H+ + Oxidized-ferredoxins + Sulfurated-Sulfur-Acceptors + NifB-with-K-cluster <=> S-Adenosyl-homocysteine + L-Methionine + 5'-Deoxyadenosine + Reduced-ferredoxins + Unsulfurated-Sulfur-Acceptors + NifB-with-L-cluster (rxn57196)
- H2O + (R)-S-adenosyl-L-methionine <=> L-Methionine + H+ + Adenosine (rxn57296)
- S-Adenosyl-L-methionine + Base Q <=> L-Methionine + 2 H+ + 5'-Deoxyadenosine + 7-Aminomethyl-7-carbaguanine + 2-hydroxycyclopenta-2,4-dien-1-one (rxn57981)
- S-Adenosyl-L-methionine + apo-ACP <=> L-Methionine + H+ + 5'-Deoxyadenosine + Protein-formylglycine (rxn58264)
- 2 S-Adenosyl-L-methionine + Menaquinones + Reduced-flavodoxins <=> S-Adenosyl-homocysteine + L-Methionine + 5'-Deoxyadenosine + Oxidized-flavodoxins + a 7-methylmenaquinone (rxn58515)
- Homocysteine + Co-Methyl-Co-5-hydroxybenzimidazolylcob(I)amide <=> L-Methionine + H+ + 5-Hydroxybenzimidazolylcobamide (rxn58598)
- 2 S-Adenosyl-L-methionine + Cytochrome-c-arginines + Donor-H2 <=> S-Adenosyl-homocysteine + L-Methionine + 2 H+ + 5'-Deoxyadenosine + Acceptor + a [methyl coenzyme-M reductase]-(5S)-C-methyl-L-arginine (rxn59194)
- 2 S-Adenosyl-L-methionine + Reduced-flavodoxins + a 7-methylmenaquinone <=> S-Adenosyl-homocysteine + L-Methionine + 5'-Deoxyadenosine + Oxidized-flavodoxins + a 7,8-dimethylmenaquinone (rxn59740)
- S-Adenosyl-L-methionine + C-terminal Gly-L-Val-L-Tyr residue <=> CO2 + L-Methionine + 5'-Deoxyadenosine + a C-terminal [mycofactocin precursor peptide]-glycyl-L-valyl-decarboxylated L-tyrosine (rxn59813)
- S-Adenosyl-L-methionine + DMAIII <=> L-Methionine + H+ + 5'-deoxy-5'-dimethylarsinoyl-adenosine (rxn59874)
- Homocysteine + METHIONINE-SYNTHASE-METHYLCOBALAMIN <=> L-Methionine + H+ + cob(I)alamin-[methionine synthase] (rxn60019)
- Homocysteine + Methylated-corrinoid-Fe-S-Proteins <=> L-Methionine + H+ + MTAC (rxn60171)
- S-Adenosyl-L-methionine + Methylcobalamin + 5'''-demethylclorobiocin <=> L-Methionine + 5'-Deoxyadenosine + Clorobiocin + cob(III)alamin (rxn60179)
- H2O + S-Adenosyl-L-methionine + L-Cysteine-Desulfurases <=> L-Methionine + 3 H+ + H2S + 5'-Deoxyadenosine + Protein-formylglycine (rxn60567)
- S-Adenosyl-L-methionine + 2 Donor-H2 + a peptide containing Xaa-Tyr-Gly motif <=> L-Methionine + Tyramine + 5'-Deoxyadenosine + 2 Acceptor + a peptide containing 2-oxo-beta-amino acid-Gly (rxn60604)
- 2 S-Adenosyl-L-methionine + Reduced-flavodoxins + 8-Methylmenaquinones <=> S-Adenosyl-homocysteine + L-Methionine + 5'-Deoxyadenosine + Oxidized-flavodoxins + a 7,8-dimethylmenaquinone (rxn60657)
Consumed in:
- H2O + ATP + L-Methionine => Phosphate + PPi + S-Adenosyl-L-methionine (rxn00126, EC 2.5.1.6)
- H2O + O2 + L-Methionine => NH3 + H2O2 + 4-methylthio 2-oxobutyrate (rxn00450, EC 1.4.3.2)
- S-Adenosyl-L-methionine + L-Methionine <=> S-Adenosyl-homocysteine + S-Methyl-L-methionine (rxn00451, EC 2.1.1.12)
- Glyoxalate + L-Methionine <=> Glycine + 4-methylthio 2-oxobutyrate (rxn00454, EC 2.6.1.73)
- H2O + L-Methionine <=> NH3 + 2-Oxobutyrate + MTTL (rxn00456, EC 4.4.1.11)
- L-Methionine <=> D-Methionine (rxn00457, EC 5.1.1.2)
- L-Methionine + H+ => CO2 + 3-Methylthiopropanamine (rxn00458, EC 4.1.1.57)
- 0.4928 L-Glutamate + 0.7723 Glycine + 0.5051 L-Alanine + 0.6114 L-Lysine + 0.2801 L-Aspartate + 0.3653 L-Arginine + 0.4928 L-Glutamine + 0.4091 L-Serine + 0.2145 L-Methionine + 0.1028 L-Tryptophan + 0.3329 L-Phenylalanine + 0.2097 L-Tyrosine + 0.1073 L-Cysteine + 0.6555 L-Leucine + 0.1546 L-Histidine + 0.3041 L-Proline + 0.2801 L-Asparagine + 0.5807 L-Valine + 0.3526 L-Threonine + 0.5107 L-Isoleucine <=> Protein (rxn05296)
- H2O + L-Methionine + trdox <=> L-Methionine S-oxide + trdrd (rxn06077, EC 1.8.4.13, 1.8.4.14)
- ATP + L-Methionine + tRNA(Met) <=> PPi + AMP + H+ + L-Methionyl-tRNA (rxn06443, EC 6.1.1.10)
- H2O + L-Methionine + trdox <=> trdrd + L-Methionine (S)-S-oxide (rxn07437, EC 1.8.4.11, 1.8.4.13)
- H2O + L-Methionine + trdox <=> trdrd + L-Methionine (R)-S-oxide (rxn07439, EC 1.8.4.14)
- H2O2 + L-Methionine <=> H2O + L-Methionine Sulfoxide (rxn08912)
- H2O2 + L-Methionine <=> H2O + L-methionine-R-sulfoxide (rxn08913)
- ATP + Glycine + L-Methionine <=> ADP + Phosphate + H+ + Gly-Met (rxn09907)
- ATP + L-Alanine + L-Methionine <=> ADP + Phosphate + H+ + Ala-Met (rxn09909)
- ATP + L-Serine + L-Methionine <=> ADP + Phosphate + H+ + Ser-Met (rxn09910)
- ATP + L-Methionine + L-Threonine <=> ADP + Phosphate + H+ + Thr-Met (rxn09911)
- ATP + 2 L-Methionine <=> ADP + Phosphate + H+ + Met-Met (rxn09912)
- ATP + L-Methionine + L-Phenylalanine <=> ADP + Phosphate + H+ + Met-Phe (rxn09917)
- ATP + L-Methionine + L-Tyrosine <=> ADP + Phosphate + H+ + Met-Tyr (rxn09922)
- ATP + L-Methionine + L-Histidine <=> ADP + Phosphate + H+ + Met-His (rxn09933)
- H2O2 + L-Methionine <=> H2O + L-methionine R-oxide (rxn09941)
- H2O2 + L-Methionine <=> H2O + L-Methionine S-oxide (rxn09942)
- 430.6 ATP + 3.6 L-Glutamate + 9.2 Glycine + 8.6 L-Alanine + 7.2 L-Lysine + 3.1 L-Aspartate + 4.1 L-Arginine + 6.4 L-Glutamine + 5.1 L-Serine + 2.5 L-Methionine + 1.7 L-Tryptophan + 3.8 L-Phenylalanine + 2.7 L-Tyrosine + 3.4 L-Cysteine + 8.7 L-Leucine + 1.5 L-Histidine + 3.5 L-Proline + 5.9 L-Asparagine + 7.2 L-Valine + 5.6 L-Threonine + 6.1 L-Isoleucine <=> 430.6 ADP + 430.6 Phosphate + 100 PROT (rxn11295)
- L-Methionine + 4MOP <=> L-Leucine + 4-methylthio 2-oxobutyrate (rxn11346)
- L-Methionine + 3MOP <=> L-Isoleucine + 4-methylthio 2-oxobutyrate (rxn11347)
- L-Methionine + Indolepyruvate <=> L-Tryptophan + 4-methylthio 2-oxobutyrate (rxn11348)
- L-Methionine <=> MTTL + 2-Aminobut-2-enoate (rxn14359, EC 4.4.1.11)
- L-Methionine + 2-Oxo acid <=> 4-methylthio 2-oxobutyrate + L-Amino acid (rxn14382, EC 2.6.1.-, 2.6.1.88)
- H2O + L-Methionine + Ox-Thioredoxin <=> L-Methionine (S)-S-oxide + Red-Thioredoxin (rxn17271, EC 1.8.4.11, 1.8.4.13)
- H2O + L-Methionine + Ox-Thioredoxin <=> L-Methionine (R)-S-oxide + Red-Thioredoxin (rxn17272, EC 1.8.4.14)
- ATP + L-Methionine + MET-tRNAs <=> PPi + AMP + H+ + Charged-MET-tRNAs (rxn20194, EC 6.1.1.10)
- L-Methionine + 2-Oxo-carboxylates <=> 4-methylthio 2-oxobutyrate + Amino-Acids-20 (rxn20668, EC 2.6.1.88)
- ATP + L-Methionine + Indoleacetate <=> PPi + AMP + H+ + IAA-Met (rxn20905, EC 6.3.-.-)
- Acetyl-CoA + L-Methionine <=> CoA + H+ + N-Acetylmethionine (rxn26464)
- L-Methionine + 2-Oxo-Acids <=> 4-methylthio 2-oxobutyrate + Amino-Acids-20 (rxn28265, EC 2.6.1.-)
- H2O2 + L-Methionine <=> H2O + L-Methionine-sulfoxides (rxn28786)
- H2O + L-Methionine + Ox-Thioredoxin <=> trdrd + L-Methionine Sulfoxide (rxn30967)
- 0.378 L-Glutamate + 0.74 Glycine + 0.624 L-Alanine + 0.38 L-Lysine + 0.417 L-Aspartate + 0.319 L-Arginine + 0.529 L-Serine + 0.372 L-Methionine + 0.272 L-Tryptophan + 0.336 L-Phenylalanine + 0.307 L-Tyrosine + 0.423 L-Leucine + 0.358 L-Histidine + 0.483 L-Proline + 0.474 L-Valine + 0.467 L-Threonine + 0.423 L-Isoleucine + 0.231 L-Cystine <=> Amino acid (rxn31586)
- 1.527 L-Glutamate + 0.044 Glycine + 1.153 L-Alanine + 5.7e-05 L-Lysine + 0.414 L-Aspartate + 0.096 L-Arginine + 0.612 L-Serine + 0.123 L-Methionine + 0.004 L-Tryptophan + 0.313 L-Phenylalanine + 0.244 L-Tyrosine + 1.509 L-Leucine + 0.091 L-Histidine + 0.762 L-Proline + 0.249 L-Valine + 0.175 L-Threonine + 0.464 L-Isoleucine + 0.031 L-Cystine <=> Protein (rxn31601)
- L-Methionine <=> L-Methionine_biomass (rxn34280)
- Pyruvate + L-Methionine <=> L-Alanine + 4-methylthio 2-oxobutyrate (rxn37695, EC 2.6.1.88)
- L-Methionine + 2-Oxo-5-methylthiopentanoic acid <=> 4-methylthio 2-oxobutyrate + Homomethionine (rxn37767, EC 2.6.1.-)
- ATP + L-Methionine + ALA-tRNAs <=> PPi + AMP + H+ + L-methionyl-tRNAfmet (rxn41178, EC 6.1.1.10)
- L-Methionine + 5'-Deoxyadenosine + cob(III)alamin + 2-methyltetrahymanol => S-Adenosyl-L-methionine + Tetrahymanol + Methylcobalamin (rxn43353)
- ATP + L-Methionine + ALA-tRNAs <=> PPi + AMP + H+ + Charged-MET-tRNAs (rxn43522)
- L-Methionine + 5'-Deoxyadenosine + cob(III)alamin + 2-methyldiplopterol => S-Adenosyl-L-methionine + 22-Hopanol + Methylcobalamin (rxn45485)
- H2O2 + L-Methionine => H2O + L-Methionine (R)-S-oxide (rxn45491)
- O2 + 2-Oxoglutarate + L-Methionine => CO2 + Succinate + L-Methionine S-oxide (rxn45777)
- NADPH + O2 + L-Methionine + L-Leucine + proto-zwittermicin A-L-alaninyl-[PKS] <=> 2 H2O + NADP + Polyketide-ACP-Proteins + proto-zwittermicin A + pyruvoyl-L-leucyl-L-methionine (rxn47275)
- 2 NADPH + L-Methionine + L-Tryptophan + 3 H+ + L-Valine <=> 2 H2O + 2 NADP + Homocysteine + N-methyl-L-valyl-L-tryptophanol (rxn47279)
- H2O + L-Methionine + trdox <=> L-Methionine (S)-S-oxide + thioredoxin-dithiol (rxn49321)
- H2O + L-Methionine + trdox <=> L-Methionine (R)-S-oxide + thioredoxin-dithiol (rxn49400)
- L-Methionine <=> MTTL + 2-aminobut-2-enoate (rxn49640)
- L-Methionine + a 2-oxocarboxylate <=> 4-methylthio 2-oxobutyrate + L-Amino acid (rxn50032)
- L-Methionine + Propionyl-CoA <=> CoA + H+ + N-propanoyl-L-methioninate (rxn53334)
- L-Methionine + 2-Oxobutyrate <=> 4-methylthio 2-oxobutyrate + (S)-2-Aminobutanoate (rxn56025)
- H2O2 + L-Methionine => H2O + L-Methionine (S)-S-oxide (rxn58251)
- L-Methionine + H+ + 5'-Deoxyadenosine + Acceptor + C-terminal glycyl-N-{5-[(4-hydroxyphenyl)methyl]-4,4-dimethyl-2-oxopyrrolidin-3-yl}acetamide residue <=> S-Adenosyl-L-methionine + Donor-H2 + a C-terminal [mycofactocin precursor peptide]-glycyl-L-valyl-decarboxylated L-tyrosine (rxn58302)